Other proteins required for biofilm formation

Organism: Bacillus subtilis 168
Source: SubtiWiki functional category

Parent categories: Lifestyles > Exponential and early post-exponential lifestyles > Biofilm formation

Genes and their functions:
- ampS (BSU_14450): required for biofilm formation
   product: aminopeptidase
- dhbA (BSU_32000): biosynthesis of the siderophore bacillibactin
   product: 2,3-dihydro-2,3-dihydroxybenzoate dehydrogenase
   EC: 1.3.1.28
   reaction: (2S,3S)-2,3-dihydroxy-2,3-dihydrobenzoate + NAD+ => 2,3-dihydroxybenzoate + H+ + NADH (according to UniProt)
   localization: cytoplasm (according to Swiss-Prot)
- dhbB (BSU_31970): biosynthesis of the siderophore bacillibactin
   product: isochorismatase
   EC: 3.3.2.1
   reaction: Isochorismate + H2O => 2,3-dihydroxy-2,3-dihydrobenzoate + pyruvate (according to UniProt)
- dhbC (BSU_31990): biosynthesis of the siderophore bacillibactin
   product: isochorismate synthase
   EC: 5.4.4.2
   reaction: Chorismate => isochorismate (according to UniProt)
   modification: phosphorylation on Ser-271 [PMID 17218307]
- floT (BSU_31010): control of membrane fluidity
   product: membrane-associated scaffold protein
   reaction: sigW-dependent expression of fabF and the yuaF-floT-yuaI operon result in reduced membrane fluidity [PMID 21542858, 22178969]; recruits yuaF to focal assemblies  [PMID 22753055]; controls protease activity of ftsH [PMID 24222488]
   localization: membrane associated [PMID 18763711]; co-localizes with floA and kinC in discrete foci membrane [PMID 20713508]; forms discrete focal structures in the cytoplasma membrane [PMID 22753055]; 6 foci floT of are detected in strain 3610 [PMID 25909364]
- gpsA (BSU_22830): biosynthesis of phospholipids
   product: glycerol-3-phosphate dehydrogenase (NAD)
   EC: 1.1.1.94
   reaction: NAD+ + sn-glycerol 3-phosphate => dihydroxyacetone phosphate + H+ + NADH (according to UniProt); NADP+ + sn-glycerol 3-phosphate => dihydroxyacetone phosphate + H+ + NADPH (according to UniProt)
   localization: cytoplasm [PMID 15743965]
- luxS (BSU_30670): methionine salvage
   product: S-ribosylhomocysteine lyase
   EC: 4.4.1.21
   reaction: S-(5-deoxy-D-ribos-5-yl)-L-homocysteine => (S)-4,5-dihydroxypentane-2,3-dione + L-homocysteine (according to UniProt)
   effectors: subject to feedback inhibition [PMID 19258532]
- menH (BSU_22750): biosynthesis of menaquinone
   product: menaquinone biosynthesis methyltransferase
   EC: 2.1.1.163
   reaction: 2-demethylmenaquinol + S-adenosyl-L-methionine => menaquinol + H+ + S-adenosyl-L-homocysteine (according to UniProt)
- remA (BSU_15670): control of biofilm formation
   product: regulator of the extracellular matrix genes
   reaction: binds opuAA, tapA, and epsA promoter regions (upstream of the actual promoter) to activate transcription [PMID 23646920]; binds DNA with high co-operativity due to low conserrvation of binding sites [PMID 23646920]
- remB (BSU_00050): regulation of biofilm formation
   product: regulator of the extracellular matrix
- ricA (BSU_17020): control of RNase Y activity, see Targets of the Y complex
   product: subunit of the regulatory iron-sulfur containing ricA-ricF-ricT complex
   reaction: the ricA-ricF-ricT complex acts as specificity factor for RNase Y-dependent processing of polycistronic mRNAs, see Targets of the Y complex [PMID 29794222]; the ricA-ricF-ricT complex stimulates spo0A phosphorylation in the phosphorelay [PMID 27501195]
   cofactors: one 4Fe-4S cluster (contributes to the co-ordination of the cluster (with ricF and ricT)) [PMID 31530674]
   localization: cytoplasm [PMID 35326384, 27501195]
- ricF (BSU_14990): control of RNase Y activity, see Targets of the Y complex
   product: subunit of the regulatory iron-sulfur containing ricA-ricF-ricT complex
   reaction: the ricA-ricF-ricT complex acts as specificity factor for RNase Y-dependent processing of polycistronic mRNAs, see Targets of the Y complex [PMID 29794222]; the ricA-ricF-ricT complex stimulates spo0A phosphorylation in the phosphorelay [PMID 27501195]
   cofactors: one 4Fe-4S cluster (contributes to the co-ordination of the cluster (with ricA and ricT)) [PMID 31530674]
   localization: cytoplasm [PMID 35326384, 27501195]
- rny (BSU_16960): RNA processing and degradation
   product: RNase Y
   EC: 3.1.4.16
   reaction: processing, maturation and degradation of mRNAs, see RNase Y targets; RNase Y cleaves S-box mgtE riboswitch RNAs in vivo and in vitro [PMID 19779461]; preference for 5' monophosphorylated substrate in vitro [PMID 19779461]; endonucleolytic cleavage [PMID 19779461]; required for the processing of the gapA operon mRNA [PMID 19193632]; cleavage activity appears sensitive to downstream secondary structure [PMID 19779461]; RNase Y initiates the degradation of rpsO mRNA [PMID 20418391]; RNase Y is responsible for the degradation of 23S rRNA, 16S rRNA, and mRNAs in aging spores [PMID 22209493]; RNase Y cleaves the leader of the cwlO mRNA at a stem-loop structure [PMID 24163346]; 3' end maturation of RNase P RNA and scRNA [PMID 25402410]
   cofactors: requires Mg2+, which can be replaced by Zn2+ or Mn2+ ions, [PMID 19779461]
   effectors: appears sensitive to downstream secondary structure [PMID 19779461]; interaction of RNase Y with the complex of ricA-ricF-ricT stimulates the degradation and maturation of several polycistronic mRNAs [PMID 29794222, 26434553]; interaction of RNase Y with the complex of eno and SR7P stimulates the degradation and maturation of several target RNAs [PMID 32752915]
   localization: cell membrane, single-pass membrane protein [PMID 18763711, 17005971, 19820159, 27708634, 32071272, 34417617]; forms foci at the site of septation [PMID 23060960]
- rqcH (BSU_15640): rescue of stalled ribosomes
   product: ribosome-associated protein quality control factor
   reaction: senses stalled translation intermediates and recruits tRNAAla(UGC) to modify nascent-chain C termini with a polyalanine degron for degradation [PMID 39026760, 34255840, 33259811]
- sdhC (BSU_28450): TCA cycle
   product: succinate dehydrogenase (cytochrome b558 subunit)
   cofactors: 2 protoheme IX molecules (heme bH and heme b558) [PMID 40053489, 1324713]
   effectors: Inhibited by 2-(n-Heptyl)-4-hydroxy-quinoline N-oxide [PMID 3910107]; Activated by Cytochrome b558 [PMID 6799760]
   localization: membrane protein [PMID 18763711]
- sfp/1 (BSU_03569): phosphopantetheinylates a serine residue in each of the seven peptidyl carrier protein domains of the first three subunits of surfactin synthetase (SrfAA-SrfAB-SrfAC) and AcpK
   product: 4-phosphopantetheinyl transferase
   reaction: CoA + apo-[peptidyl-carrier protein] = adenosine 3',5'-bisphosphate + holo-[peptidyl-carrier protein] (according to Swiss-Prot)
- sfp/2 (BSU_03570): phosphopantetheinylates a serine residue in each of the seven peptidyl carrier protein domains of the first three subunits of surfactin synthetase (SrfAA-SrfAB-SrfAC) and AcpK
   product: 4-phosphopantetheinyl transferase
   reaction: CoA + apo-[peptidyl-carrier protein] = adenosine 3',5'-bisphosphate + holo-[peptidyl-carrier protein] (according to Swiss-Prot)
- speA (BSU_14630): spermidine, polyamine biosynthesis
   product: arginine decarboxylase
   EC: 4.1.1.19
   reaction: H+ + L-arginine => agmatine + CO2 (according to UniProt)
   cofactors: PLP (according to UniProt)
   localization: cytoplasm (according to Swiss-Prot)
- speD (BSU_29010): spermidine, polyamine biosynthesis
   product: S-adenosylmethionine decarboxylase
   EC: 4.1.1.50
   reaction: H+ + S-adenosyl-L-methionine => CO2 + S-adenosyl-L-methioninamine (according to UniProt)
- swrA (BSU_35230): control of degU activity
   product: swarming motility protein
   reaction: interacts with the N-terminal domain of degU to control the activity of degU [PMID 22496484]
   localization: cytoplasm (according to Swiss-Prot)
- swrAA/2 (BSU_35239): essential for swarming differentiation on solid surfaces
   product: swarming motility protein
- yisP (BSU_10810): control of kinC activity
   product: farnesyl diphosphate phosphatase
   reaction: farnesyl diphosphate -→ farnesol [PMID 25308276]
   cofactors: NADH [PMID 20713508]
- yvcA (BSU_34850): complex colony development
   product: lipoprotein
   localization: cell membrane (according to UniProt)
- ywcC: control of slrA expression
- yxaB (BSU_40030): biofilm formation, survival of salt and ethanol stress
   product: putative exopolysaccaride synthase
